Curated chemical-gene interactions, Comparative Toxicogenomics Database
Organism: Oryctolagus cuniculus

The compound results in decreased activity of protein:
- HCN4 (PMID 19498275)

Compound: Bepridil (MeSH D015764)
